Rarb, retinoic acid receptor, beta (Rattus norvegicus)
======================================================

Lipid-related gene in the LIPID MAPS Proteome Database (LMP012429). Gene ID 24706. UniProt D3ZFD9.

Alternate names: retinoic acid receptor beta;
Map Location: chromosome:15
Summary: beta form of the retinoic acid receptor [RGD, Feb 2006]
Similarity: Belongs to the nuclear hormone receptor family
Similarity: Contains nuclear receptor DNA-binding domain
KEGG pathways: Non-small cell lung cancer; Pathways in cancer; Small cell lung cancer
Reactome pathways: Gene Expression; Generic Transcription Pathway; Nuclear Receptor transcription pathway
GO function: drug binding (IDA); protein complex binding (IPI); retinoic acid receptor activity (IDA); retinoid X receptor binding (IPI); sequence-specific DNA binding (IEA); steroid hormone receptor activity (IEA); zinc ion binding (IEA)
GO process: positive regulation of neuron differentiation (IDA); regulation of myelination (IDA); retinoic acid receptor signaling pathway (IDA)
GO component: nucleus (IDA)
Domains: Nuclear hormone receptor, ligand-binding; Nuclear hormone receptor, ligand-binding, core; Retinoic acid receptor; Steroid hormone receptor; Zinc finger, NHR/GATA-type; Zinc finger, nuclear hormone receptor-type